Reactions and enzymes of one metabolic pathway
1. S-adenosyl-L-methionine + trans-resveratrol = S-adenosyl-L-homocysteine + 3-methoxy-4',5-dihydroxy-trans-stilbene
   enzyme: trans-resveratrol di-O-methyltransferase (EC 2.1.1.240); no enzyme assigned
   note: natural substrates
   ids: MetaCyc RXN-11895; BRENDA BR49882
2. S-adenosyl-L-methionine + 3-methoxy-4',5-dihydroxy-trans-stilbene = S-adenosyl-L-homocysteine + pterostilbene
   enzyme: no enzyme assigned; trans-resveratrol di-O-methyltransferase (EC 2.1.1.240)
   note: natural substrates
   ids: MetaCyc RXN-11896; BRENDA BR49883
Gene names in square brackets are Swiss-Prot proteins with that EC number.

Pathway: pterostilbene biosynthesis (MetaCyc pathway; reactions matched in BKMS-react)